Berberastine
KEGG compound C09360

[Properties]
  Formula: C20H18NO5
  Exact mass: 352.1185
  Mol weight: 352.36

[Classification]
  Phytochemical compounds > Alkaloids > Alkaloids derived from tyrosine > Isoquinoline alkaloids

[Cross-references]
  CAS: 2435-73-6
  PubChem: 11551
  ChEBI: 3065
  KNApSAcK: C00001818
  J-GLOBAL: J791.479B
